Organism: Homo sapiens

Regulation collected from pathway and interaction resources:
- HIF1A (Hypoxia-inducible factor 1-alpha) induces transcription of [this gene product] [TransmiR; PMID 26460070]
- POU5F1 (POU domain, class 5, transcription factor 1) induces transcription of [this gene product] [TransmiR; PMID 24960162]
- PPARA (Peroxisome proliferator-activated receptor alpha) induces transcription of [this gene product] [TransmiR; PMID 26460070]

Target: hsa-miR-454-5p;hsa-miR-454*
Identifier: MIMAT0003884